Curated chemical-gene interactions, Comparative Toxicogenomics Database
Organism: organism not stated

The compound results in decreased activity of protein:
- ABL1, EGFR, FLT1, SRC (PMID 22573732)

Compound: (4-(4'-chloro-2'-fluoro)phenylamino)-6,7-dimethylquinazoline (MeSH C575425)
